probable methylesterase (wspF, PA3703)

Organism: Pseudomonas aeruginosa PAO1
Location: Cytoplasmic
General function: phosphorelay signal transduction system, chemotaxis
Specific function: phosphorelay response regulator activity, protein-glutamate methylesterase activity

Reactions
protein-L-glutamate-O4-methyl-ester + Water => Protein-alpha-L-Glutamates + Methanol + Hydrogen ion

Gene Ontology
Component: cytoplasm
Function: phosphorelay response regulator activity; protein-glutamate methylesterase activity
Process: phosphorelay signal transduction system; chemotaxis